# L-galactono-1,4-lactone dehydrogenase (GLDH, UniProt Q9SU56)

Organism: Arabidopsis thaliana
Cofactors: FAD
EC: 1.3.2.3 

## Function
L-galactono-1,4-lactone dehydrogenase is an enzyme localized to the innermitochondrial membrane that catalyzes two reactions in ascorbate metabolism: the conversion of L-galactono-1,4-lactone into L-ascorbate and the subsequent conversion of L-ascorbate into L-dehydroascorbate. It requires FAD as a cofactor.

## Reactions catalysed
L-galactono-1,4-lactone + 2 Ferricytochrome c => Ascorbic acid + 2 Ferrocytochrome c + 2 Hydrogen Ion
Ascorbic acid + 2 Ferricytochrome c => Dehydroascorbic acid + 2 Hydrogen Ion + 2 Ferrocytochrome c